# MAFB (MAF bZIP transcription factor B)

Organism: Homo sapiens
Source: PhosphoSitePlus regulatory sites

Modified sites with a known effect (1):
- K32 sumoylation: DLLKFDVkKEPLGRA | function: molecular association, regulation | process: cell cycle regulation; carcinogenesis, induced; cell growth, induced; transcription, induced | other binding: DNA (induced) | PMID 27829226

Protein type: DNA-binding; Oncoprotein; Transcription factor; Tumor suppressor
UniProt: Q9Y5Q3
